Pathway: ADP-L-glycero-beta-D-manno-heptose biosynthesis
Organism: Bordetella parapertussis (strain 12822 / ATCC BAA-587 / NCTC 13253)

Class: Nucleotide-sugar biosynthesis

Sub-pathway: ADP-L-glycero-beta-D-manno-heptose from D-glycero-beta-D-manno-heptose 7-phosphate
Step 4 of 4: ADP-L-glycero-D-manno-heptose-6-epimerase, gene hldD (BPP3123), UniProt Q7W609, EC 5.1.3.20
  ADP-D-glycero-beta-D-manno-heptose = ADP-L-glycero-beta-D-manno-heptose [RHEA:17577]
  Cofactors: NADP(+)
  Function: Catalyzes the interconversion between ADP-D-glycero-beta-D-manno-heptose and ADP-L-glycero-beta-D-manno-heptose via an epimerization at carbon 6 of the heptose.
  Evidence for the pathway: by sequence model
